Reaction: H(+) + ADP + tyrosinated alpha-tubulin + phosphate = ATP + detyrosinated alpha-tubulin + L-tyrosine
Mass and charge balanced.

The same reaction in each source database:
- MetaCyc: ATP + detyrosinated alpha-tubulin + L-tyrosine => tyrosinated alpha-tubulin + ADP + phosphate + H+

Names: tubulin--tyrosine ligase
EC numbers: 6.3.2.25 (tubulin--tyrosine ligase)
Source identifiers: MetaCyc 6.3.2.25-RXN
MetaNetX MNXR151848
